Reaction: ATP + 5-Formyltetrahydrofolyl-[Glu](5) <-> ADP + Phosphate + 5,10-Methenyltetrahydrofolyl-[Glu](5) (SABIO-RK)

Arabidopsis thaliana: 5-formyltetrahydrofolate cyclo-ligase (EC 6.3.3.2), 5FCL (Q8L539). Source: Cloning and characterization of mitochondrial 5-formyltetrahydrofolate cycloligase from higher plants (PMID 12207015).
  5-Formyltetrahydrofolyl-[Glu](5) + ATP => 5,10-Methenyltetrahydrofolyl-[Glu](5) + ADP + Phosphate; rate law Michaelis-Menten; recombinant; pH 6, 23 °C; Km(5-Formyltetrahydrofolyl-[Glu](5)) 5.8e-06 ± 5e-07 M, Vmax 0.0001917 ± 3.333e-06 mol s^-1 g^-1, concentration(ATP) 0.0005 M